Pathak2013 - MAPK activation in response to various biotic stresses (BioModels BIOMD0000000492)

Organism: Viridiplantae
Publication: PMID 23847397
Annotated as: GO:0071216, GO:0006950, GO:0000165

Pathak2013 - MAPK activation in response to various biotic stresses
MAPK activation mechanism in response to various biotic (fungal and bacterial pathogens) stress conditions in plants
This model is described in the article:
Modeling of the MAPK machinery activation in response to various abiotic and biotic stresses in plants by a system biology approach.
Pathak RK, Taj G, Pandey D, Arora S, Kumar A.
Bioinformation 2013; 9(9): 443-449
Abstract:
Mitogen-Activated Protein Kinases (MAPKs) cascade plays an important role in regulating plant growth and development, generating cellular responses to the extracellular stimuli. MAPKs cascade mainly consist of three sub-families i.e. mitogen-activated protein kinase kinase kinase (MAPKKK), mitogen-activated protein kinase kinase (MAPKK) and mitogen activated protein kinase (MAPK), several cascades of which are activated by various abiotic and biotic stresses. In this work we have modeled the holistic molecular mechanisms essential to MAPKs activation in response to several abiotic and biotic stresses through a system biology approach and performed its simulation studies. As extent of abiotic and biotic stresses goes on increasing, the process of cell division, cell growth and cell differentiation slow down in time dependent manner. The models developed depict the combinatorial and multicomponent signaling triggered in response to several abiotic and biotic factors. These models can be used to predict behavior of cells in event of various stresses depending on their time and exposure through activation of complex signaling cascades.

Compartments: default (size 1) GO:0005623; Cytosol (size 1) GO:0005829; Nucleus (size 1) GO:0005634

Species
- Fungal pathogen: symbol s1; simple molecule; in default; initial 0.5; EFO:0000643
- Bacterial pathogen: symbol s2; simple molecule; in default; initial 0.5; EFO:0000643
- LysM: symbol s3; protein; in Cytosol; initial 0.8; UniProt Q93ZH0 LYM1
- PRRs: symbol s4; protein; in Cytosol; initial 0.8; UniProt Q9FVQ6 PRR1
- FLS2: symbol s5; protein; in Cytosol; initial 0.8; UniProt Q9FL28 FLS2
- LRR: symbol s6; protein; in Cytosol; initial 0.8; UniProt C0LGN2 LRR-RLK
- MAPKKK [Cytosol]: symbol s7; protein; initial 1; UniProt Q9C5H5 MAPKKK5
- MAPKKK (phosphorylated) [Cytosol]: symbol s8; protein; initial 1; UniProt Q9C5H5 MAPKKK5
- MAPKKK1 (phosphorylated): symbol s9; protein; in Cytosol; initial 1; UniProt Q13233 MAP3K1
- MAPKKK18 (phosphorylated): symbol s10; protein; in Cytosol; initial 1; UniProt Q9ZVP5 MAPKKK18
- MAPKKK19 (phosphorylated): symbol s11; protein; in Cytosol; initial 1; UniProt Q9FHA5
- MAPKKK20 (phosphorylated): symbol s12; protein; in Cytosol; initial 1; UniProt Q9SND6 MAPKKK20
- EDR1 (phosphorylated): symbol s13; protein; in Cytosol; initial 1; UniProt Q9FPR3 EDR1
- MAPKK [Cytosol]: symbol s14; protein; initial 1; UniProt Q94A04 MNS2
- MAPKK (phosphorylated) [Cytosol]: symbol s15; protein; initial 1; UniProt Q94A04 MNS2
- MAPKK2 (phosphorylated): symbol s16; protein; in Cytosol; initial 1; UniProt Q9S7U9 MKK2
- MAPKK4 (phosphorylated): symbol s17; protein; in Cytosol; initial 1; UniProt P45985 MAP2K4
- MAPKK5 (phosphorylated): symbol s18; protein; in Cytosol; initial 1; UniProt Q13163 MAP2K5
- MAPKK9 (phosphorylated): symbol s19; protein; in Cytosol; initial 1; UniProt Q02750 MAP2K1
- MAPK [Cytosol]: symbol s20; protein; initial 1; UniProt Q39023 MPK3
- MAPK (phosphorylated) [Cytosol]: symbol s21; protein; initial 1; UniProt Q39023 MPK3
- MAPK2 (phosphorylated): symbol s22; protein; in Cytosol; initial 1; UniProt H9D0Z7
- MAPK3 (phosphorylated): symbol s23; protein; in Cytosol; initial 1; UniProt Q39023 MPK3
- MAPK4 (phosphorylated): symbol s24; protein; in Cytosol; initial 1; UniProt P31152 MAPK4
- MAPK6 (phosphorylated): symbol s25; protein; in Cytosol; initial 1; UniProt Q39026 MPK6
- WRKY1 [Nucleus]: symbol s28; protein; initial 1.2; UniProt Q9SI37 WRKY1
- WRKY1 (phosphorylated) [Nucleus]: symbol s29; protein; initial 1.2; UniProt Q9SI37 WRKY1
- MYB2 [Nucleus]: symbol s30; protein; initial 1.5; UniProt Q39028
- MYB2 (phosphorylated) [Nucleus]: symbol s31; protein; initial 1.5; UniProt Q39028
- WRKY33 [Nucleus]: symbol s32; protein; initial 1.2; UniProt Q8S8P5 WRKY33
- WRKY33 (phosphorylated) [Nucleus]: symbol s33; protein; initial 1.2; UniProt Q8S8P5 WRKY33
- WRKY6 [Nucleus]: symbol s34; protein; initial 1.2; UniProt Q9C519 WRKY6
- WRKY6 (phosphorylated) [Nucleus]: symbol s35; protein; initial 1.2; UniProt Q9C519 WRKY6
- MYB4 [Nucleus]: symbol s36; protein; initial 1.5; UniProt Q9SZP1 MYB4
- MYB4 (phosphorylated) [Nucleus]: symbol s37; protein; initial 1.5; UniProt Q9SZP1 MYB4
- WRKY25 [Nucleus]: symbol s38; protein; initial 1.2; UniProt O22921 WRKY25
- WRKY25 (phosphorylated) [Nucleus]: symbol s39; protein; initial 1.2; UniProt O22921 WRKY25
- WRKY12 [Nucleus]: symbol s40; protein; initial 1.2; UniProt Q93WY4 WRKY12
- WRKY12 (phosphorylated) [Nucleus]: symbol s41; protein; initial 1.2; UniProt Q93WY4 WRKY12
- WRKY22 [Nucleus]: symbol s42; protein; initial 1.2; UniProt O04609 WRKY22
- WRKY22 (phosphorylated) [Nucleus]: symbol s43; protein; initial 1.2; UniProt O04609 WRKY22
- WRKY28 [Nucleus]: symbol s44; protein; initial 1.2; UniProt Q8VWJ2 WRKY28
- WRKY28 (phosphorylated) [Nucleus]: symbol s45; protein; initial 1.2; UniProt Q8VWJ2 WRKY28
- WRKY29 [Nucleus]: symbol s46; protein; initial 1.2; UniProt Q9SUS1 WRKY29
- WRKY29 (phosphorylated) [Nucleus]: symbol s47; protein; initial 1.2; UniProt Q9SUS1 WRKY29
- MYB44: symbol s48; protein; in Nucleus; initial 1.5; UniProt Q9FDW1 MYB44
- NAC: symbol s49; protein; in Nucleus; initial 1.8; UniProt Q0WV96 NAC001
- bZIP: symbol s50; protein; in Nucleus; initial 2; UniProt Q9FGX2 BZIP1
- AP2: symbol s51; protein; in Nucleus; initial 2.2; UniProt B2CT00
- Response: symbol s52; phenotype; in default; initial 2.5; GO:0009814
- SIMK (phosphorylated): symbol s26; protein; in Cytosol; initial 1; UniProt Q6T6J8
- SAMK (phosphorylated): symbol s27; protein; in Cytosol; initial 1; UniProt Q54P26 samkB

Reactions
1. re1: Fungal pathogen <=> LysM
   rate = kass_re1 * s1 - kdiss_re1 * s3
2. re2: Fungal pathogen <=> PRRs
   rate = kass_re2 * s1 - kdiss_re2 * s4
3. re3: Fungal pathogen <=> FLS2
   rate = kass_re3 * s1 - kdiss_re3 * s5
4. re4: Bacterial pathogen <=> PRRs
   rate = kass_re4 * s2 - kdiss_re4 * s4
5. re5: Bacterial pathogen <=> FLS2
   rate = kass_re5 * s2 - kdiss_re5 * s5
6. re6: Bacterial pathogen <=> LRR
   rate = kass_re6 * s2 - kdiss_re6 * s6
7. re7: MAPKKK [Cytosol] <=> MAPKKK (phosphorylated) [Cytosol] (active)
   rate = kass_re7 * s7 - kdiss_re7 * s8
8. re8: LysM <=> MAPKKK [Cytosol]
   rate = kass_re8 * s3 - kdiss_re8 * s7
9. re9: PRRs <=> MAPKKK [Cytosol]
   rate = kass_re9 * s4 - kdiss_re9 * s7
10. re10: FLS2 <=> MAPKKK [Cytosol]
   rate = kass_re10 * s5 - kdiss_re10 * s7
11. re11: LRR <=> MAPKKK [Cytosol]
   rate = kass_re11 * s6 - kdiss_re11 * s7
12. re12: MAPKKK (phosphorylated) [Cytosol] (active) <=> MAPKKK1 (phosphorylated) (active)
   rate = kass_re12 * s8 - kdiss_re12 * s9
13. re13: MAPKKK (phosphorylated) [Cytosol] (active) <=> MAPKKK18 (phosphorylated) (active)
   rate = kass_re13 * s8 - kdiss_re13 * s10
14. re14: MAPKKK (phosphorylated) [Cytosol] (active) <=> MAPKKK19 (phosphorylated) (active)
   rate = kass_re14 * s8 - kdiss_re14 * s11
15. re15: MAPKKK (phosphorylated) [Cytosol] (active) <=> MAPKKK20 (phosphorylated) (active)
   rate = kass_re15 * s8 - kdiss_re15 * s12
16. re16: LRR <=> MAPKKK1 (phosphorylated) (active)
   rate = kass_re16 * s6 - kdiss_re16 * s9
17. re17: MAPKKK (phosphorylated) [Cytosol] (active) <=> EDR1 (phosphorylated) (active)
   rate = kass_re17 * s8 - kdiss_re17 * s13
18. re18: FLS2 <=> EDR1 (phosphorylated) (active)
   rate = kass_re18 * s5 - kdiss_re18 * s13
19. re19: FLS2 <=> MAPKKK19 (phosphorylated) (active)
   rate = kass_re19 * s5 - kdiss_re19 * s11
20. re20: MAPKK [Cytosol] <=> MAPKK (phosphorylated) [Cytosol] (active)
   rate = kass_re20 * s14 - kdiss_re20 * s15
21. re21: MAPKKK (phosphorylated) [Cytosol] (active) <=> MAPKK [Cytosol]
   rate = kass_re21 * s8 - kdiss_re21 * s14
22. re22: MAPKK (phosphorylated) [Cytosol] (active) <=> MAPKK2 (phosphorylated) (active)
   rate = kass_re22 * s15 - kdiss_re22 * s16
23. re23: MAPKK (phosphorylated) [Cytosol] (active) <=> MAPKK4 (phosphorylated) (active)
   rate = kass_re23 * s15 - kdiss_re23 * s17
24. re24: MAPKK (phosphorylated) [Cytosol] (active) <=> MAPKK5 (phosphorylated) (active)
   rate = kass_re24 * s15 - kdiss_re24 * s18
25. re25: MAPKK (phosphorylated) [Cytosol] (active) <=> MAPKK9 (phosphorylated) (active)
   rate = kass_re25 * s15 - kdiss_re25 * s19
26. re26: MAPKKK1 (phosphorylated) (active) <=> MAPKK2 (phosphorylated) (active)
   rate = kass_re26 * s9 - kdiss_re26 * s16
27. re27: MAPKKK1 (phosphorylated) (active) <=> MAPKK4 (phosphorylated) (active)
   rate = kass_re27 * s9 - kdiss_re27 * s17
28. re28: MAPKKK1 (phosphorylated) (active) <=> MAPKK5 (phosphorylated) (active)
   rate = kass_re28 * s9 - kdiss_re28 * s18
29. re29: MAPKKK19 (phosphorylated) (active) <=> MAPKK9 (phosphorylated) (active)
   rate = kass_re29 * s11 - kdiss_re29 * s19
30. re30: MAPK [Cytosol] <=> MAPK (phosphorylated) [Cytosol] (active)
   rate = kass_re30 * s20 - kdiss_re30 * s21
31. re31: MAPKK (phosphorylated) [Cytosol] (active) <=> MAPK [Cytosol]
   rate = kass_re31 * s15 - kdiss_re31 * s20
32. re32: MAPK (phosphorylated) [Cytosol] (active) <=> MAPK2 (phosphorylated) (active)
   rate = kass_re32 * s21 - kdiss_re32 * s22
33. re33: MAPK (phosphorylated) [Cytosol] (active) <=> MAPK3 (phosphorylated) (active)
   rate = kass_re33 * s21 - kdiss_re33 * s23
34. re34: MAPK (phosphorylated) [Cytosol] (active) <=> MAPK4 (phosphorylated) (active)
   rate = kass_re34 * s21 - kdiss_re34 * s24
35. re35: MAPK (phosphorylated) [Cytosol] (active) <=> MAPK6 (phosphorylated) (active)
   rate = kass_re35 * s21 - kdiss_re35 * s25
36. re36: MAPK (phosphorylated) [Cytosol] (active) <=> SIMK (phosphorylated) (active)
   rate = kass_re36 * s21 - kdiss_re36 * s26
37. re37: MAPK (phosphorylated) [Cytosol] (active) <=> SAMK (phosphorylated) (active)
   rate = kass_re37 * s21 - kdiss_re37 * s27
38. re38: MAPKK2 (phosphorylated) (active) <=> MAPK2 (phosphorylated) (active)
   rate = kass_re38 * s16 - kdiss_re38 * s22
39. re39: MAPKK4 (phosphorylated) (active) <=> MAPK2 (phosphorylated) (active)
   rate = kass_re39 * s17 - kdiss_re39 * s22
40. re40: MAPKK4 (phosphorylated) (active) <=> MAPK3 (phosphorylated) (active)
   rate = kass_re40 * s17 - kdiss_re40 * s23
41. re41: MAPKK5 (phosphorylated) (active) <=> MAPK3 (phosphorylated) (active)
   rate = kass_re41 * s18 - kdiss_re41 * s23
42. re42: MAPKK4 (phosphorylated) (active) <=> MAPK6 (phosphorylated) (active)
   rate = kass_re42 * s17 - kdiss_re42 * s25
43. re43: MAPKK2 (phosphorylated) (active) <=> MAPK4 (phosphorylated) (active)
   rate = kass_re43 * s16 - kdiss_re43 * s24
44. re44: MAPKK5 (phosphorylated) (active) <=> MAPK6 (phosphorylated) (active)
   rate = kass_re44 * s18 - kdiss_re44 * s25
45. re45: WRKY1 [Nucleus] <=> WRKY1 (phosphorylated) [Nucleus] (active)
   rate = kass_re45 * s28 - kdiss_re45 * s29
46. re46: MYB2 [Nucleus] <=> MYB2 (phosphorylated) [Nucleus] (active)
   rate = kass_re46 * s30 - kdiss_re46 * s31
47. re47: WRKY33 [Nucleus] <=> WRKY33 (phosphorylated) [Nucleus] (active)
   rate = kass_re47 * s32 - kdiss_re47 * s33
48. re48: WRKY6 [Nucleus] <=> WRKY6 (phosphorylated) [Nucleus] (active)
   rate = kass_re48 * s34 - kdiss_re48 * s35
49. re49: MYB4 [Nucleus] <=> MYB4 (phosphorylated) [Nucleus] (active)
   rate = kass_re49 * s36 - kdiss_re49 * s37
50. re50: WRKY25 [Nucleus] <=> WRKY25 (phosphorylated) [Nucleus] (active)
   rate = kass_re50 * s38 - kdiss_re50 * s39
51. re51: WRKY12 [Nucleus] <=> WRKY12 (phosphorylated) [Nucleus] (active)
   rate = kass_re51 * s40 - kdiss_re51 * s41
52. re52: WRKY22 [Nucleus] <=> WRKY22 (phosphorylated) [Nucleus] (active)
   rate = kass_re52 * s42 - kdiss_re52 * s43
53. re53: WRKY28 [Nucleus] <=> WRKY28 (phosphorylated) [Nucleus] (active)
   rate = kass_re53 * s44 - kdiss_re53 * s45
54. re54: WRKY29 [Nucleus] <=> WRKY29 (phosphorylated) [Nucleus] (active)
   rate = kass_re54 * s46 - kdiss_re54 * s47
55. re55: MAPK2 (phosphorylated) (active) <=> WRKY1 [Nucleus]
   rate = kass_re55 * s22 - kdiss_re55 * s28
56. re56: MAPK4 (phosphorylated) (active) <=> WRKY1 [Nucleus]
   rate = kass_re56 * s24 - kdiss_re56 * s28
57. re57: MAPK3 (phosphorylated) (active) <=> WRKY33 [Nucleus]
   rate = kass_re57 * s23 - kdiss_re57 * s32
58. re58: MAPK4 (phosphorylated) (active) <=> WRKY33 [Nucleus]
   rate = kass_re58 * s24 - kdiss_re58 * s32
59. re59: MAPK4 (phosphorylated) (active) <=> WRKY25 [Nucleus]
   rate = kass_re59 * s24 - kdiss_re59 * s38
60. re60: MAPK3 (phosphorylated) (active) <=> WRKY22 [Nucleus]
   rate = kass_re60 * s23 - kdiss_re60 * s42
61. re61: MAPK6 (phosphorylated) (active) <=> WRKY22 [Nucleus]
   rate = kass_re61 * s25 - kdiss_re61 * s42
62. re62: MAPK6 (phosphorylated) (active) <=> WRKY29 [Nucleus]
   rate = kass_re62 * s25 - kdiss_re62 * s46
63. re63: MAPK6 (phosphorylated) (active) <=> WRKY33 [Nucleus]
   rate = kass_re63 * s25 - kdiss_re63 * s32
64. re64: MAPK3 (phosphorylated) (active) <=> WRKY29 [Nucleus]
   rate = kass_re64 * s23 - kdiss_re64 * s46
65. re65: MAPK3 (phosphorylated) (active) <=> WRKY28 [Nucleus]
   rate = kass_re65 * s23 - kdiss_re65 * s44
66. re66: MAPK6 (phosphorylated) (active) <=> WRKY28 [Nucleus]
   rate = kass_re66 * s25 - kdiss_re66 * s44
67. re67: MAPK3 (phosphorylated) (active) <=> WRKY12 [Nucleus]
   rate = kass_re67 * s23 - kdiss_re67 * s40
68. re68: MAPK6 (phosphorylated) (active) <=> MYB4 [Nucleus]
   rate = kass_re68 * s25 - kdiss_re68 * s36
69. re69: MAPK (phosphorylated) [Cytosol] (active) <=> MYB2 [Nucleus]
   rate = kass_re69 * s21 - kdiss_re69 * s30
70. re70: MAPK (phosphorylated) [Cytosol] (active) <=> MYB44 (active)
   rate = kass_re70 * s21 - kdiss_re70 * s48
71. re71: MAPK (phosphorylated) [Cytosol] (active) <=> NAC (active)
   rate = kass_re71 * s21 - kdiss_re71 * s49
72. re72: MAPK (phosphorylated) [Cytosol] (active) <=> AP2 (active)
   rate = kass_re72 * s21 - kdiss_re72 * s51
73. re73: MAPK (phosphorylated) [Cytosol] (active) <=> bZIP (active)
   rate = kass_re73 * s21 - kdiss_re73 * s50
74. re74: MAPK4 (phosphorylated) (active) <=> WRKY6 [Nucleus]
   rate = kass_re74 * s24 - kdiss_re74 * s34
75. re75: WRKY28 (phosphorylated) [Nucleus] (active) <=> Response
   rate = kass_re75 * s45 - kdiss_re75 * s52
76. re76: MYB2 (phosphorylated) [Nucleus] (active) <=> Response
   rate = kass_re76 * s31 - kdiss_re76 * s52
77. re77: NAC (active) <=> Response
   rate = kass_re77 * s49 - kdiss_re77 * s52
78. re78: bZIP (active) <=> Response
   rate = kass_re78 * s50 - kdiss_re78 * s52
79. re79: AP2 (active) <=> Response
   rate = kass_re79 * s51 - kdiss_re79 * s52
80. re80: MYB44 (active) <=> Response
   rate = kass_re80 * s48 - kdiss_re80 * s52
81. re81: MYB4 (phosphorylated) [Nucleus] (active) <=> Response
   rate = kass_re81 * s37 - kdiss_re81 * s52
82. re82: WRKY12 (phosphorylated) [Nucleus] (active) <=> Response
   rate = kass_re82 * s41 - kdiss_re82 * s52
83. re83: WRKY6 (phosphorylated) [Nucleus] (active) <=> Response
   rate = kass_re83 * s35 - kdiss_re83 * s52
84. re84: WRKY1 (phosphorylated) [Nucleus] (active) <=> Response
   rate = kass_re84 * s29 - kdiss_re84 * s52
85. re85: WRKY29 (phosphorylated) [Nucleus] (active) <=> Response
   rate = kass_re85 * s47 - kdiss_re85 * s52
86. re86: WRKY22 (phosphorylated) [Nucleus] (active) <=> Response
   rate = kass_re86 * s43 - kdiss_re86 * s52
87. re87: WRKY25 (phosphorylated) [Nucleus] (active) <=> Response
   rate = kass_re87 * s39 - kdiss_re87 * s52
88. re88: WRKY33 (phosphorylated) [Nucleus] (active) <=> Response
   rate = kass_re88 * s33 - kdiss_re88 * s52

Parameters
kdiss_re1 (Dissociation constant of reaction re1) = 1 second^-1; kass_re1 (Association constant of reaction re1) = 1 second^-1; kdiss_re2 (Dissociation constant of reaction re2) = 1 second^-1; kass_re2 (Association constant of reaction re2) = 1 second^-1; kdiss_re3 (Dissociation constant of reaction re3) = 1 second^-1; kass_re3 (Association constant of reaction re3) = 1 second^-1; kdiss_re4 (Dissociation constant of reaction re4) = 1 second^-1; kass_re4 (Association constant of reaction re4) = 1 second^-1; kdiss_re5 (Dissociation constant of reaction re5) = 1 second^-1; kass_re5 (Association constant of reaction re5) = 1 second^-1; kdiss_re6 (Dissociation constant of reaction re6) = 1 second^-1; kass_re6 (Association constant of reaction re6) = 1 second^-1
kdiss_re7 (Dissociation constant of reaction re7) = 1 second^-1; kass_re7 (Association constant of reaction re7) = 1 second^-1; kdiss_re8 (Dissociation constant of reaction re8) = 1 second^-1; kass_re8 (Association constant of reaction re8) = 1 second^-1; kdiss_re9 (Dissociation constant of reaction re9) = 1 second^-1; kass_re9 (Association constant of reaction re9) = 1 second^-1; kdiss_re10 (Dissociation constant of reaction re10) = 1 second^-1; kass_re10 (Association constant of reaction re10) = 1 second^-1; kdiss_re11 (Dissociation constant of reaction re11) = 1 second^-1; kass_re11 (Association constant of reaction re11) = 1 second^-1; kdiss_re12 (Dissociation constant of reaction re12) = 1 second^-1; kass_re12 (Association constant of reaction re12) = 1 second^-1
kdiss_re13 (Dissociation constant of reaction re13) = 1 second^-1; kass_re13 (Association constant of reaction re13) = 1 second^-1; kdiss_re14 (Dissociation constant of reaction re14) = 1 second^-1; kass_re14 (Association constant of reaction re14) = 1 second^-1; kdiss_re15 (Dissociation constant of reaction re15) = 1 second^-1; kass_re15 (Association constant of reaction re15) = 1 second^-1; kdiss_re16 (Dissociation constant of reaction re16) = 1 second^-1; kass_re16 (Association constant of reaction re16) = 1 second^-1; kdiss_re17 (Dissociation constant of reaction re17) = 1 second^-1; kass_re17 (Association constant of reaction re17) = 1 second^-1; kdiss_re18 (Dissociation constant of reaction re18) = 1 second^-1; kass_re18 (Association constant of reaction re18) = 1 second^-1
kdiss_re19 (Dissociation constant of reaction re19) = 1 second^-1; kass_re19 (Association constant of reaction re19) = 1 second^-1; kdiss_re20 (Dissociation constant of reaction re20) = 1 second^-1; kass_re20 (Association constant of reaction re20) = 1 second^-1; kdiss_re21 (Dissociation constant of reaction re21) = 1 second^-1; kass_re21 (Association constant of reaction re21) = 1 second^-1; kdiss_re22 (Dissociation constant of reaction re22) = 1 second^-1; kass_re22 (Association constant of reaction re22) = 1 second^-1; kdiss_re23 (Dissociation constant of reaction re23) = 1 second^-1; kass_re23 (Association constant of reaction re23) = 1 second^-1; kdiss_re24 (Dissociation constant of reaction re24) = 1 second^-1; kass_re24 (Association constant of reaction re24) = 1 second^-1
kdiss_re25 (Dissociation constant of reaction re25) = 1 second^-1; kass_re25 (Association constant of reaction re25) = 1 second^-1; kdiss_re26 (Dissociation constant of reaction re26) = 1 second^-1; kass_re26 (Association constant of reaction re26) = 1 second^-1; kdiss_re27 (Dissociation constant of reaction re27) = 1 second^-1; kass_re27 (Association constant of reaction re27) = 1 second^-1; kdiss_re28 (Dissociation constant of reaction re28) = 1 second^-1; kass_re28 (Association constant of reaction re28) = 1 second^-1; kdiss_re29 (Dissociation constant of reaction re29) = 1 second^-1; kass_re29 (Association constant of reaction re29) = 1 second^-1; kdiss_re30 (Dissociation constant of reaction re30) = 1 second^-1; kass_re30 (Association constant of reaction re30) = 1 second^-1
kdiss_re31 (Dissociation constant of reaction re31) = 1 second^-1; kass_re31 (Association constant of reaction re31) = 1 second^-1; kdiss_re32 (Dissociation constant of reaction re32) = 1 second^-1; kass_re32 (Association constant of reaction re32) = 1 second^-1; kdiss_re33 (Dissociation constant of reaction re33) = 1 second^-1; kass_re33 (Association constant of reaction re33) = 1 second^-1; kdiss_re34 (Dissociation constant of reaction re34) = 1 second^-1; kass_re34 (Association constant of reaction re34) = 1 second^-1; kdiss_re35 (Dissociation constant of reaction re35) = 1 second^-1; kass_re35 (Association constant of reaction re35) = 1 second^-1; kdiss_re36 (Dissociation constant of reaction re36) = 1 second^-1; kass_re36 (Association constant of reaction re36) = 1 second^-1
kdiss_re37 (Dissociation constant of reaction re37) = 1 second^-1; kass_re37 (Association constant of reaction re37) = 1 second^-1; kdiss_re38 (Dissociation constant of reaction re38) = 1 second^-1; kass_re38 (Association constant of reaction re38) = 1 second^-1; kdiss_re39 (Dissociation constant of reaction re39) = 1 second^-1; kass_re39 (Association constant of reaction re39) = 1 second^-1; kdiss_re40 (Dissociation constant of reaction re40) = 1 second^-1; kass_re40 (Association constant of reaction re40) = 1 second^-1; kdiss_re41 (Dissociation constant of reaction re41) = 1 second^-1; kass_re41 (Association constant of reaction re41) = 1 second^-1; kdiss_re42 (Dissociation constant of reaction re42) = 1 second^-1; kass_re42 (Association constant of reaction re42) = 1 second^-1
kdiss_re43 (Dissociation constant of reaction re43) = 1 second^-1; kass_re43 (Association constant of reaction re43) = 1 second^-1; kdiss_re44 (Dissociation constant of reaction re44) = 1 second^-1; kass_re44 (Association constant of reaction re44) = 1 second^-1; kdiss_re45 (Dissociation constant of reaction re45) = 1 second^-1; kass_re45 (Association constant of reaction re45) = 1 second^-1; kdiss_re46 (Dissociation constant of reaction re46) = 1 second^-1; kass_re46 (Association constant of reaction re46) = 1 second^-1; kdiss_re47 (Dissociation constant of reaction re47) = 1 second^-1; kass_re47 (Association constant of reaction re47) = 1 second^-1; kdiss_re48 (Dissociation constant of reaction re48) = 1 second^-1; kass_re48 (Association constant of reaction re48) = 1 second^-1
kdiss_re49 (Dissociation constant of reaction re49) = 1 second^-1; kass_re49 (Association constant of reaction re49) = 1 second^-1; kdiss_re50 (Dissociation constant of reaction re50) = 1 second^-1; kass_re50 (Association constant of reaction re50) = 1 second^-1; kdiss_re51 (Dissociation constant of reaction re51) = 1 second^-1; kass_re51 (Association constant of reaction re51) = 1 second^-1; kdiss_re52 (Dissociation constant of reaction re52) = 1 second^-1; kass_re52 (Association constant of reaction re52) = 1 second^-1; kdiss_re53 (Dissociation constant of reaction re53) = 1 second^-1; kass_re53 (Association constant of reaction re53) = 1 second^-1; kdiss_re54 (Dissociation constant of reaction re54) = 1 second^-1; kass_re54 (Association constant of reaction re54) = 1 second^-1
kdiss_re55 (Dissociation constant of reaction re55) = 1 second^-1; kass_re55 (Association constant of reaction re55) = 1 second^-1; kdiss_re56 (Dissociation constant of reaction re56) = 1 second^-1; kass_re56 (Association constant of reaction re56) = 1 second^-1; kdiss_re57 (Dissociation constant of reaction re57) = 1 second^-1; kass_re57 (Association constant of reaction re57) = 1 second^-1; kdiss_re58 (Dissociation constant of reaction re58) = 1 second^-1; kass_re58 (Association constant of reaction re58) = 1 second^-1; kdiss_re59 (Dissociation constant of reaction re59) = 1 second^-1; kass_re59 (Association constant of reaction re59) = 1 second^-1; kdiss_re60 (Dissociation constant of reaction re60) = 1 second^-1; kass_re60 (Association constant of reaction re60) = 1 second^-1
kdiss_re61 (Dissociation constant of reaction re61) = 1 second^-1; kass_re61 (Association constant of reaction re61) = 1 second^-1; kdiss_re62 (Dissociation constant of reaction re62) = 1 second^-1; kass_re62 (Association constant of reaction re62) = 1 second^-1; kdiss_re63 (Dissociation constant of reaction re63) = 1 second^-1; kass_re63 (Association constant of reaction re63) = 1 second^-1; kdiss_re64 (Dissociation constant of reaction re64) = 1 second^-1; kass_re64 (Association constant of reaction re64) = 1 second^-1; kdiss_re65 (Dissociation constant of reaction re65) = 1 second^-1; kass_re65 (Association constant of reaction re65) = 1 second^-1; kdiss_re66 (Dissociation constant of reaction re66) = 1 second^-1; kass_re66 (Association constant of reaction re66) = 1 second^-1
kdiss_re67 (Dissociation constant of reaction re67) = 1 second^-1; kass_re67 (Association constant of reaction re67) = 1 second^-1; kdiss_re68 (Dissociation constant of reaction re68) = 1 second^-1; kass_re68 (Association constant of reaction re68) = 1 second^-1; kdiss_re69 (Dissociation constant of reaction re69) = 1 second^-1; kass_re69 (Association constant of reaction re69) = 1 second^-1; kdiss_re70 (Dissociation constant of reaction re70) = 1 second^-1; kass_re70 (Association constant of reaction re70) = 1 second^-1; kdiss_re71 (Dissociation constant of reaction re71) = 1 second^-1; kass_re71 (Association constant of reaction re71) = 1 second^-1; kdiss_re72 (Dissociation constant of reaction re72) = 1 second^-1; kass_re72 (Association constant of reaction re72) = 1 second^-1
kdiss_re73 (Dissociation constant of reaction re73) = 1 second^-1; kass_re73 (Association constant of reaction re73) = 1 second^-1; kdiss_re74 (Dissociation constant of reaction re74) = 1 second^-1; kass_re74 (Association constant of reaction re74) = 1 second^-1; kdiss_re75 (Dissociation constant of reaction re75) = 1 second^-1; kass_re75 (Association constant of reaction re75) = 1 second^-1; kdiss_re76 (Dissociation constant of reaction re76) = 1 second^-1; kass_re76 (Association constant of reaction re76) = 1 second^-1; kdiss_re77 (Dissociation constant of reaction re77) = 1 second^-1; kass_re77 (Association constant of reaction re77) = 1 second^-1; kdiss_re78 (Dissociation constant of reaction re78) = 1 second^-1; kass_re78 (Association constant of reaction re78) = 1 second^-1
kdiss_re79 (Dissociation constant of reaction re79) = 1 second^-1; kass_re79 (Association constant of reaction re79) = 1 second^-1; kdiss_re80 (Dissociation constant of reaction re80) = 1 second^-1; kass_re80 (Association constant of reaction re80) = 1 second^-1; kdiss_re81 (Dissociation constant of reaction re81) = 1 second^-1; kass_re81 (Association constant of reaction re81) = 1 second^-1; kdiss_re82 (Dissociation constant of reaction re82) = 1 second^-1; kass_re82 (Association constant of reaction re82) = 1 second^-1; kdiss_re83 (Dissociation constant of reaction re83) = 1 second^-1; kass_re83 (Association constant of reaction re83) = 1 second^-1; kdiss_re84 (Dissociation constant of reaction re84) = 1 second^-1; kass_re84 (Association constant of reaction re84) = 1 second^-1
kdiss_re85 (Dissociation constant of reaction re85) = 1 second^-1; kass_re85 (Association constant of reaction re85) = 1 second^-1; kdiss_re86 (Dissociation constant of reaction re86) = 1 second^-1; kass_re86 (Association constant of reaction re86) = 1 second^-1; kdiss_re87 (Dissociation constant of reaction re87) = 1 second^-1; kass_re87 (Association constant of reaction re87) = 1 second^-1; kdiss_re88 (Dissociation constant of reaction re88) = 1 second^-1; kass_re88 (Association constant of reaction re88) = 1 second^-1